SEED subsystem: Folate transporters

Functional roles, each with the reactions it catalyses.

Formyltetrahydrofolate deformylase (EC 3.5.1.10)
  H2O + 10-Formyltetrahydrofolate => Formate + H+ + Tetrahydrofolate (rxn00691)
5-formyltetrahydrofolate cyclo-ligase (EC 6.3.3.2)
  ATP + 5-Formyltetrahydrofolate => ADP + Phosphate + 5-10-Methenyltetrahydrofolate (rxn01653)

Class: Membrane Transport